Ligand: Penbutolol
Organism: Homo sapiens

Receptors in cell-cell communication lists:
1. ADRB1 (Beta-1 adrenergic receptor): listed by MetaLinksDB; metabolite binding; score 835; metabolite inhibition; metabolite activation
2. ADRB2 (Beta-2 adrenergic receptor): listed by MetaLinksDB; metabolite binding; score 865; metabolite inhibition; metabolite activation
3. HTR1A (5-hydroxytryptamine receptor 1A): listed by MetaLinksDB; metabolite binding; score 926; metabolite inhibition
4. HTR1B (5-hydroxytryptamine receptor 1B): listed by MetaLinksDB; metabolite binding; score 837; metabolite inhibition